Tshb (MGI:MGI:98848)
GO-CAM causal activity model. Organism: Mus musculus.

Other statements:
- Tshb (located in cytoplasm (part of future adenohypophysis; part of thyrotroph)) [PMID 16806148]